Pathway: pyruvate fermentation to lactate
Organism: Trematomus bernacchii (Emerald rockcod) (Pseudotrematomus bernacchii)

Class: Fermentation

Sub-pathway: (S)-lactate from pyruvate
Step 1 of 1: L-lactate dehydrogenase A chain, gene ldha, UniProt P69082, EC 1.1.1.27
  (S)-lactate + NAD(+) <=> pyruvate + NADH + H(+) [RHEA:23444]
  Location: Cytoplasm
  Evidence for the pathway: by similarity
